Scn11a mouse PMID:25101983
GO-CAM causal activity model. Organism: Mus musculus.

Activities:
1. activity of Scn9a [PMID 25101983]
   occurs in: skin [PMID 25101983]
   part of: detection of mechanical stimulus involved in sensory perception [PMID 25101983]
2. activity of Scn9a [PMID 25101983]
   occurs in: tail [PMID 25101983]
   part of: detection of mechanical stimulus involved in sensory perception [PMID 25101983]
3. activity of Scn10a [PMID 25101983]
   occurs in: tail [PMID 25101983]
   part of: detection of mechanical stimulus involved in sensory perception [PMID 25101983]
4. activity of Scn11a [PMID 25101983]
   occurs in: tail [PMID 25101983]
   part of: detection of mechanical stimulus involved in sensory perception [PMID 25101983]
5. activity of Trpa1 [PMID 25101983]
   part of: detection of mechanical stimulus involved in sensory perception [PMID 25101983]
6. activity of Scn9a [PMID 25101983]
   part of: detection of temperature stimulus involved in sensory perception of pain [PMID 25101983]
7. activity of Scn10a [PMID 25101983]
   part of: detection of temperature stimulus involved in sensory perception of pain [PMID 25101983]
8. activity of Scn11a [PMID 25101983]
   part of: detection of temperature stimulus involved in sensory perception of pain [PMID 25101983]
9. activity of Scn9a [PMID 25101983]
   part of: circadian rhythm [PMID 25101983]
10. activity of Scn10a [PMID 25101983]
   part of: circadian rhythm [PMID 25101983]
11. activity of Scn11a [PMID 25101983]
   part of: circadian rhythm [PMID 25101983]

Gene products: Scn10a, Scn11a, Scn9a, Trpa1